Possible Homo sapiens genes, matched automatically to the figure's text: EGFR, ACE, AGT, AR

Caption: Postulated interactions between 20-HETE and RAS in the vascular endothelium. 20-HETE produced within the vascular wall acts on endothelial cells to uncouple eNOS via an EGFR-MAPK-IKKβ signaling pathway, decreasing and increasing levels of NO and O2−, respectively , . The activation of IKKβ through EGFR- and MAPK- dependent pathways also constitute the mechanism by which 20-HETE induces ACE expression, leading to increased ACE activity. The increase in O2− levels in response to 20-HETE is initially the consequence of eNOS uncoupling , and later the result of activation of NADPH oxidase , . 20-HETE may also stimulate, either directly or indirectly through the NF-κB-activated pathway, the expression of angiotensinogen (AGT). The induction of ACE alone and together with AGT can lead to increases in the vascular production of Ang II, which, through its interaction with AT1R, further amplifies 20-HETE actions on the endothelium, namely, decreases in NO bioavailability and increases in O2− levels, thus exacerbating endothelial dysfunction and impeding on vascular function.
Paper: Induction of ACE and activation of the RAS contribute to 20-HETE-mediated endothelial dysfunction. Jennifer Cheng, et al. Arterioscler Thromb Vasc Biol. ;32(8):1917-1924. PMC3418056, F5
Pathway figure: Postulated interactions between 20-HETE and RAS in the vascular endothelium
